SMC6 (structural maintenance of chromosomes 6)
Signalling relations curated in SPIKE. Organism: Homo sapiens.

Member of: SMC5/6 (complex)
Upstream: NSMCE2 activates (+) SMC6 by sumoylation [Potts 2005, PMID 16055714]
Interacts with: ALK (Y2H) [PMID 17145710]